1-palmitoyl-2-(epoxyisoprostane-E2)-sn-glycero-3-phosphocholine
Rattus norvegicus, Comparative Toxicogenomics Database, MeSH C500237

Interactions in context:
- [KCNAB2 protein co-treated with NADP] results in increased reduction of 1-palmitoyl-2-(epoxyisoprostane-E2)-sn-glycero-3-phosphocholine (PMID 21296056)
